Biosynthesis of esperamicin in Actinomadura verrucosospora

Organism: Actinomadura verrucosospora (NCBI taxon 46165)
Biosynthetic class: PKS
Locus: AY267372.1
Annotation: completeness unknown, quality questionable.

Compounds
- esperamicin: C59H80N4O22S4, 1324.4147 Da; SMILES CC1C(C(C(C(O1)OC2C#C/C=C/C#CC\3(C(C(=O)C(=C2/C3=C/CSSSC)NC(=O)OC)OC4CC(C(C(O4)C)O)OC(=O)C5=CC(=C(C=C5NC(=O)C(=C)OC)OC)OC)O)OC6CC(C(CO6)NC(C)C)OC)O)NOC7CC(C(C(O7)C)SC)O; database ids pubchem:71308195

Genes, in cluster order
- espT3 (AAP92147.1): EspT3
- espE (AAP92148.1): EspE. predicted role: biosynthetic; domain order PKS_KS(Enediyne-KS) - PKS_AT - PKS_KR - PKS_DH
- espE7 (AAP92149.1): EspE7

References: PMID 14528002